Reaction: H2O + 2-Hydroxy-5-chloro-6-oxo-6-phenylhexa-2,4-dienoate <-> Benzoate + 2-Hydroxy-5-chloro-2,4-pentadienoate (SABIO-RK)
MetaNetX Reaction: MNXR131583

Burkholderia cepacia: 2,6-dioxo-6-phenylhexa-3-enoate hydrolase (EC 3.7.1.8), bphD (Q2VLB9). Source: Identification of a Serine Hydrolase as a Key Determinant in the Microbial Degradation of Polychlorinated Biphenyls (PMID 10821847).
  - 2-Hydroxy-5-chloro-6-oxo-6-phenylhexa-2,4-dienoate + H2O => 2-Hydroxy-5-chloro-2,4-pentadienoate + Benzoate; recombinant; pH 7.5, 25 °C; Km(2-Hydroxy-5-chloro-6-oxo-6-phenylhexa-2,4-dienoate) 4.9e-06 ± 1e-07 M, kcat/Km(2-Hydroxy-5-chloro-6-oxo-6-phenylhexa-2,4-dienoate) 3.11e+05 ± 5000 M^-1 s^-1, kcat 1.53 ± 0.01 s^-1